Amino Acids (Phenylalanine) in Methanothermobacter marburgensis str. Marburg
Subsystem of Casini2022 - Methanothermobacter marburgensis Marburg (BioModels MODEL2211290003), a genome-scale metabolic model of Methanothermobacter marburgensis str. Marburg. It holds 4 reactions and 6 genes.

- ATP + Coenzyme A, CoA-SH + Phenylacetic acid, phenylacetate (cytosol) => AMP + Phenylacetyl-CoA, Phenylacetyl coenzyme A + Diphosphate + 2 Intracellular proton, H+_c in the cytosol. Phenylacetate-CoA ligase (EC 6.2.1.30), encoded by ISG34_02105 or ISG34_03045.
- Intracellular proton, H+_c + Prephenate => CO2 + H2O + Phenylpyruvate in the cytosol. PDT: Prephenate dehydratase (EC 4.2.1.51), encoded by ISG34_07910.
- L-Glutamate + Phenylpyruvate <=> 2-Oxoglutarate + L-Phenylalanine in the cytosol. Phenylalanine transaminase (EC 2.6.1.58), encoded by ISG34_02300.
- Coenzyme A, CoA-SH + Phenylpyruvate + oxidized ferredoxin <=> CO2 + Intracellular proton, H+_c + Phenylacetyl-CoA, Phenylacetyl coenzyme A + reduced ferredoxin in the cytosol. IorAB: Indolepyruvate oxidoreductase (phenypyruvate), encoded by ISG34_02090 and ISG34_02095.

Genes: ISG34_02300, ISG34_07910, ISG34_02090, ISG34_02095, ISG34_02105, ISG34_03045